Pathway figure: Potential mechanisms by which Nrf2 signaling is regulated via protein interplay as a therapeutic process and in the pathogenesis of heart failure
Paper: Regulation of Nrf2 signaling pathway in heart failure: Role of extracellular vesicles and non-coding RNAs. Changhai Tian, et al. Free Radic Biol Med. ;167:218-231. PMC8096694, F1
Possible Homo sapiens genes, matched automatically to the figure's text: KEAP1, FN3K, CRYAB, CUL3, JAK2, FYN, AREL1, SIRT6, AGT
Possible Mus musculus genes, matched automatically to the figure's text: Keap1, Fn3k, Cryab, Cul3, 106821731, Jak2, Fyn, Arel1, Sirt6, Agt

Caption: Keap1-dependent Nrf2 degradation in the normal condition (A); Autophagic degradation of Keap1 (B); p21 (Cip1/WAF1)-mediated inhibition of Nrf2 ubiquitination (C); ER stress-mediated Nrf2 activation by the p38 MAPK-CRYAB axis (D); β-GSK3-β-TrPC-mediated Nrf2 ubiquitination and nuclear degradation (E); HAT-mediated Nrf2 acetylation and enhanced transcriptional activation of downstream targets (F); the Nrf2 canonical activation pathway (G); Nrf2 acts as an “Amplifier” via self-activation (H); Transcriptional enhancements of Nrf2 targets by Nrf2-SIRT6/BRG1-RNAPII complex-mediated ARE deacetylation or chromatin remodeling (I); Fine regulation of Nrf2 nuclear accumulation by autophagic signaling (J); Autophagic impairment initiates Nrf2 detrimental effects by activating angiotensinogen expression and subsequent pathophysiological alterations (K); The de-glycation of Nrf2 protein by FN3K enhances its stability and binding to small MAF protein and subsequent transcriptional activation (L). Abbreviations: Histone NAD(+)-dependent deacylase 6 (SIRT6); Heme oxygenase 1 (HO-1); α-crystallin B (CRYAB); Glycogen synthase kinase-3 (GSK-3β); RNA polymerase II (RNAP II); Brahma-related gene 1 (BRG1); Endoplasmic reticulum (ER); Histone acetyltransferases (HATs); Antioxidant response element (ARE); Autophagy-related genes (Atg); Ubiquitination (Ub); Angiotensinogen (Agt); Angiotensin II (Ang II); Autophagy-related genes (Atgs); ARE-like sequence 1/2 (AREL1/2); Cullin 3 (CUL3); Fructosamine-3-kinase (FN3K).
